Reaction: Phenylalanyl-Leucine [side 1] = Phenylalanyl-Leucine [side 2]
Mass and charge balanced. Transport between compartments.
Compounds:
- Phenylalanyl-Leucine (MNXM744834; biggM:pheleu), C15H22N2O3, charge 0, SMILES CC(C)C[C@H](NC(=O)[C@H](N)CC1=CC=CC=C1)C(=O)O

The same reaction in each source database:
- BiGG: Phenylalanyl-Leucine [model boundary] = Phenylalanyl-Leucine [extracellular]

Names: Exchange of PheLeu

Source identifiers: BiGG EX_pheleu_e
MetaNetX MNXR157018
